Methionine and Cysteine Metabolism in Streptomyces albus J1074
Subsystem of Salb-GEM, a genome-scale metabolic model of Streptomyces albus J1074. It holds 2 reactions and 1 gene.
The model file names no subsystems; reactions are grouped by the subsystem or pathway that their identifiers have in BiGG, VMH, KEGG or MetaCyc, so a group may be only a fragment of its pathway.

1. N-acetylcysteine synthase (putative acyl-transferase) (ACCS)
   Acetyl-CoA + L-Cysteine -> N-Acetyl-L-Cysteine + CoA  (cytoplasm)
   Genes: XNR_1674
   Note: Included by getModelFromHomology

2. N-acetylcysteine transport (ACCt)
   N-Acetyl-L-Cysteine [cytoplasm] <-> N-Acetyl-L-Cysteine [extracellular]
   Note: Transport reactions without gene associations to test for growth in draft model